MNXR106407: ATP:ammonia phosphotransferase

Reaction: phosphoramidate + 2 H(+) + ADP = ATP + NH4(+)
Mass and charge balanced.
Compounds:
- phosphoramidate (MNXM1851; chebi:29920), H2NO3P, charge -2, SMILES [H]N([H])P(=O)([O-])[O-]
- H(+) (MNXM1; mnx:PROTON), H, charge 1, SMILES [H+]
- ADP (MNXM40333; chebi:456216), C10H12N5O10P2, charge -3, SMILES NC1=NC=NC2=C1N=CN2[C@@H]1O[C@H](COP(=O)([O-])OP(=O)([O-])[O-])[C@@H](O)[C@H]1O
- ATP (MNXM3; chebi:30616), C10H12N5O13P3, charge -4, SMILES NC1=NC=NC2=C1N=CN2[C@@H]1O[C@H](COP(=O)([O-])OP(=O)([O-])OP(=O)([O-])[O-])[C@@H](O)[C@H]1O
- NH4(+) (MNXM729302; chebi:28938), H4N, charge 1, SMILES [H][N+]([H])([H])[H]
EC numbers: 2.7.3.8 (ammonia kinase)

The same reaction in each source database:
- KEGG R00141 (ATP:ammonia phosphotransferase): ATP + Ammonia <=> ADP + Phosphoramidate
- MetaCyc AMMONIA-KINASE-RXN: ammonium + ATP = 2 H+ + phosphoramidate + ADP
- Rhea 11024: NH4(+) + ATP = phosphoramidate + ADP + 2 H(+)
- ModelSEED rxn14341 (ATP:ammonia phosphotransferase; R00141; ammonia kinase; phosphoramidate-ADP-phosphotransferase; phosphoramidate-adenosine diphosphate phosphotransferase): ATP + NH3 = ADP + 2 H+ + Phosphoramidate
- ModelSEED rxn46156: ATP + NH4+ = ADP + 2 H+ + Phosphoramidate
